propionyl-CoA carboxylase
EC 6.4.1.3
Class: Ligases > Forming carbon-carbon bonds > Ligases that form carbon-carbon bonds (only sub-subclass identified to date)
Systematic name: propanoyl-CoA:carbon-dioxide ligase (ADP-forming)
Also called: propionyl coenzyme A carboxylase

[Reaction]
  ATP + propanoyl-CoA + HCO3- = ADP + phosphate + (S)-methylmalonyl-CoA

[Reactions in KEGG]
  ATP + HCO3- + Butanoyl-CoA + H+ <=> ADP + Orthophosphate + (2S)-Ethylmalonyl-CoA (R08924)
  ATP + Propanoyl-CoA + HCO3- <=> ADP + Orthophosphate + (S)-Methylmalonyl-CoA (R01859)

[Substrates]
  ATP; propanoyl-CoA; HCO3-

[Products]
  ADP; phosphate; (S)-methylmalonyl-CoA

[Pathways]
  Valine, leucine and isoleucine degradation (map00280)
  Glyoxylate and dicarboxylate metabolism (map00630)
  Propanoate metabolism (map00640)
  Carbon fixation pathways in prokaryotes (map00720)
  Metabolic pathways (map01100)
  Biosynthesis of secondary metabolites (map01110)
  Microbial metabolism in diverse environments (map01120)

[Comment]
  A biotinyl-protein. Also carboxylates butanoyl-CoA and catalyses transcarboxylation.

[Orthologs]
  acetyl-CoA/propionyl-CoA carboxylase (K18604)
  propionyl-CoA/long-chain acyl-CoA carboxylase carboxyl transferase subunit (accD5, K27094)
  acetyl-CoA/propionyl-CoA carboxylase (K01964)
  acetyl-CoA/propionyl-CoA carboxylase (K15036)
  acetyl-CoA/propionyl-CoA carboxylase carboxyl transferase subunit (accD6, K18472)
  acetyl-CoA/propionyl-CoA carboxylase carboxyl transferase subunit (pccB, K19312)
  acetyl-CoA/propionyl-CoA/long-chain acyl-CoA carboxylase, biotin carboxylase, biotin carboxyl carrier protein (bccA, pccA, K11263)
  propionyl-CoA carboxylase alpha subunit (PCCA, pccA, K01965): human PCCA
  propionyl-CoA carboxylase (K15052)
  acetyl-CoA/propionyl-CoA carboxylase, PccX subunit (pccX, K22568)
  propionyl-CoA carboxylase beta subunit (PCCB, pccB, K01966): human PCCB
  acetyl-CoA/propionyl-CoA carboxylase (K18603)

[History]
  EC 6.4.1.3 created 1961, modified 1983

[References]
  KAZIRO Y et al. Metabolism of propionic acid in animal tissues. VIII. Crystalline propionyl carboxylase. J Biol Chem 236:1917-23 (1961) PMID:13752080
  LANE MD et al. Further studies on mitochondrial propionyl carboxylase. J Biol Chem 235:3082-6 (1960) PMID:13758723
  Meyer H et al. Acyl-coenzyme A carboxylase of the free-living nematode Turbatrix aceti. 1. Its isolation and molecular characteristics. Biochemistry 17:1822-7 (1978) PMID:656363
  Moss J and Lane MD. The biotin-dependent enzymes. Adv Enzymol Relat Areas Mol Biol 35:321-442 (1971) PMID:4150153
  Vagelos P. Regulation of fatty acid biosynthesis. Curr Top Cell Regul 4:119-166 (1971)
